Pathway: lipoprotein biosynthesis (diacylglyceryl transfer)
Organism: Bartonella bacilliformis (strain ATCC 35685 / KC583 / Herrer 020/F12,63)

Class: Protein modification

Member: Phosphatidylglycerol--prolipoprotein diacylglyceryl transferase, gene lgt (BARBAKC583_0994), UniProt A1UTG9, EC 2.5.1.145
  L-cysteinyl-[prolipoprotein] + a 1,2-diacyl-sn-glycero-3-phospho-(1'-sn-glycerol) = an S-1,2-diacyl-sn-glyceryl-L-cysteinyl-[prolipoprotein] + sn-glycerol 1-phosphate + H(+) [RHEA:56712]
  Location: Cell inner membrane; Multi-pass membrane protein
  Function: Catalyzes the transfer of the diacylglyceryl group from phosphatidylglycerol to the sulfhydryl group of the N-terminal cysteine of a prolipoprotein, the first step in the formation of mature lipoproteins.
  Evidence for the pathway: by sequence model
